MNXR137470: 1-hexadecanoyl-sn-glycerol-3-phosphate-O-acyltransferase

Reaction: 10methyl stearyoyl-ACP + 1-Acyl-sn-glycerol 3-phosphate (branched C19:0) = ACP + 1-2-sn-glycerol-3-phosphate-C19-C19
Not balanced or not checked.
Compounds:
- 10methyl stearyoyl-ACP (MNXM3431; biggM:mstrACP)
- 1-Acyl-sn-glycerol 3-phosphate (branched C19:0) (MNXM91355; biggM:1msg3p)
- ACP (MNXM740696; seedM:cpd11493)
- 1-2-sn-glycerol-3-phosphate-C19-C19 (MNXM7984; seedM:cpd16970)

The same reaction in each source database:
- ModelSEED rxn13426 (1-hexadecanoyl-sn-glycerol-3-phosphate-O-acyltransferase; AGPAT190): H+ + 1-Acyl-sn-glycerol 3-phosphate (branched C19:0) + 10methyl stearyoyl-ACP = ACP + 1-2-sn-glycerol-3-phosphate-C19-C19
